Organism: Arabidopsis thaliana
Source: PlantGSEA

Genes (26):
ECS1, EXLA2, EXP3, EXPA1, EXPA11, EXPA14, EXPA16, EXPA18, EXPA2, EXPA5, EXPA7, EXPA8, PRP1, PRP2, PRP3, PRP4, XTH11, XTH12, XTH13, XTH14, XTH17, XTH21, XTH31, XTH32, XTH7,
XTH8

Significant expression alteration -Cell elongation/expansion-related genes  in the 35S::MIF1 seedlings (Table 2 PubmedID:16412086)

Gene list: HU_35S-MIF1-SEEDLING_CELL-ELONGATION/EXPANSION_DIFF
Phytohormones play crucial roles in regulating many aspects of plant development. Although much has been learned about the effects of individual hormones, cross-talk between and integration of different hormonal signals are still not well understood. We present a study of MINI ZINC FINGER 1 (MIF1), a putative zinc finger protein from Arabidopsis, and suggest that it may be involved in integrating signals from NA hormones. MIF1 homologs are highly conserved among seed plants, each characterized by a very short sequence containing a central putative zinc finger domain. Constitutive overexpression of MIF1 caused dramatic developmental defects, including dwarfism, reduced apical dominance, extreme longevity, dark-green leaves, altered flower morphology, poor fertility, reduced hypocotyl length, spoon-like cotyledons, reduced root growth, and ectopic root hairs on hypocotyls and cotyledons. In addition, 35S::MIF1 seedlings underwent constitutive photomorphogenesis in the dark, with root growth similar to that in the light. Furthermore, 35S::MIF1 seedlings were demonstrated to be non-responsive to gibberellin (GA) for cell elongation, hypersensitive to the GA synthesis inhibitor paclobutrazol (PAC) and abscisic acid (ABA), and hyposensitive to auxin, brassinosteroid and cytokinin, but normally responsive to ethylene. The de-etiolation defect could not be rescued by the hormones tested. Consistent with these observations, genome-scale expression profiling revealed that 35S::MIF1 seedlings exhibited decreased expression of genes involved in GA, auxin and brassinosteroid signaling as well as cell elongation/expansion, and increased expression of ABA-responsive genes. We propose that MIF1, or the protein(s) with which MIF1 interacts, is involved in mediating the control of plant development by NA hormones
Authors: Liming Lai and Xijin Ge
Collection: Literature
